RHEA:82851: 3-demethoxyubiquinone 3-hydroxylase (NADH)

Enzyme classification: EC 1.14.13.253, 3-demethoxyubiquinone 3-hydroxylase (NADH)
Equation: 2-methoxy-5-methyl-6-all-trans-hexaprenyl-1,4-benzoquinone + NADH + O2 = 3-demethylubiquinone-6 + NAD(+) + H2O
Left side:
- 2-methoxy-5-methyl-6-all-trans-hexaprenyl-1,4-benzoquinone [2-hexaprenyl-6-methoxy-3-methyl-1,4-benzoquinone]: CHEBI:28711; formula C38H56O3, charge 0; SMILES COC1=CC(=O)C(C)=C(C/C=C(\C)CC/C=C(\C)CC/C=C(\C)CC/C=C(\C)CC/C=C(\C)CCC=C(C)C)C1=O
- NADH [NADH(2−)]: CHEBI:57945; formula C21H27N7O14P2, charge -2; SMILES NC(=O)C1=CN([C@@H]2O[C@H](COP(=O)([O-])OP(=O)([O-])OC[C@H]3O[C@@H](n4cnc5c(N)ncnc54)[C@H](O)[C@@H]3O)[C@@H](O)[C@H]2O)C=CC1
- O2 [dioxygen]: CHEBI:15379; formula O2, charge 0; SMILES O=O
Right side:
- 3-demethylubiquinone-6 [3-demethylubiquinone-6(1−)]: CHEBI:231821; formula C38H55O4, charge -1; SMILES COC1=C([O-])C(=O)C(C)=C(C/C=C(\C)CC/C=C(\C)CC/C=C(\C)CC/C=C(\C)CC/C=C(\C)CCC=C(C)C)C1=O
- NAD(+) [NAD(1−)]: CHEBI:57540; formula C21H26N7O14P2, charge -1; SMILES NC(=O)c1ccc[n+]([C@@H]2O[C@H](COP(=O)([O-])OP(=O)([O-])OC[C@H]3O[C@@H](n4cnc5c(N)ncnc54)[C@H](O)[C@@H]3O)[C@@H](O)[C@H]2O)c1
- H2O [water]: CHEBI:15377; formula H2O, charge 0; SMILES O
Reaction SMILES (left to right): COC1=CC(=O)C(C)=C(C/C=C(\C)CC/C=C(\C)CC/C=C(\C)CC/C=C(\C)CC/C=C(\C)CCC=C(C)C)C1=O.NC(=O)C1=CN([C@@H]2O[C@H](COP(=O)([O-])OP(=O)([O-])OC[C@H]3O[C@@H](N4C=NC5=C4N=CN=C5N)[C@H](O)[C@@H]3O)[C@@H](O)[C@H]2O)C=CC1.O=O>>COC1=C([O-])C(=O)C(C)=C(C/C=C(\C)CC/C=C(\C)CC/C=C(\C)CC/C=C(\C)CC/C=C(\C)CCC=C(C)C)C1=O.NC(=O)C1=CC=C[N+]([C@@H]2O[C@H](COP(=O)([O-])OP(=O)([O-])OC[C@H]3O[C@@H](N4C=NC5=C4N=CN=C5N)[C@H](O)[C@@H]3O)[C@@H](O)[C@H]2O)=C1.[H]O[H]
Status: approved, chemically balanced.
Gene Ontology function: GO:0160224 3-demethoxyubiquinone 3-hydroxylase (NADH) activity
Specific form of: a 5-methoxy-2-methyl-3-(all-trans-polyprenyl)benzoquinone + NADH + O2 = a 3-demethylubiquinone + NAD(+) + H2O (RHEA:81211)

Literature: PMID:38425362
